Reaction: UDP-N-acetyl-D-glucosamine <-> H2O + UDP-2-acetamido-2,6-dideoxy-beta-L-arabino-hex-4-ulose (SABIO-RK)
MetaNetX Reaction: MNXR172294

Helicobacter pylori: UDP-N-acetylglucosamine 4,6-dehydratase (inverting) (EC 4.2.1.115).
  UDP-N-acetyl-D-glucosamine => UDP-2-acetamido-2,6-dideoxy-beta-L-arabino-hex-4-ulose + H2O; rate law Michaelis-Menten; recombinant; pH 7, 37 °C; kcat/Km(UDP-N-acetyl-D-glucosamine) 598.3 ± 111.7 M^-1 s^-1, Km(UDP-N-acetyl-D-glucosamine) 0.000159 ± 1.5e-05 M, concentration(UDP-N-acetyl-D-glucosamine) 2e-05 to 0.0015 M, concentration(unknown compound) 3.26e-07 M, kcat 0.095 ± 0.008333 s^-1, Vmax 1.083e-12 ± 1e-13 mol/s
  UDP-N-acetyl-D-glucosamine => UDP-2-acetamido-2,6-dideoxy-beta-L-arabino-hex-4-ulose + H2O; rate law Michaelis-Menten; recombinant; pH 7, 37 °C; concentration(NADH) 5e-06 to 0.002 M, kcat 0.00225 ± 0.00025 s^-1, Km(NADH) 4.1e-05 ± 5e-06 M, concentration(UDP-N-acetyl-D-glucosamine) 0.0015 M, kcat/Km(UDP-N-acetyl-D-glucosamine) 55 ± 11.67 M^-1 s^-1, concentration(unknown compound) 1.16e-07 M, Vmax 6.167e-13 ± 6.667e-14 mol/s